nkx2.1 (ZFIN:ZDB-GENE-010404-1)
GO-CAM causal activity model. Organism: Danio rerio.

Annotated activities:
- nkx2-1 acts causally upstream of or within diencephalon development [PMID 25520628]
- nkx2-1 acts causally upstream of or within hypothalamus development [PMID 25520628]
- nkx2-1 acts causally upstream of or within forebrain development [PMID 25520628]